One subsystem of Corynebacterium tuberculostearicum strain DSM 44922 (BioModels MODEL2407310001), a genome-scale metabolic model of Corynebacterium tuberculostearicum: 6 reactions and 4 genes.
The model assigns no subsystems; reactions are grouped by the KEGG pathway of their KEGG reaction, so a group may be only a fragment of its pathway.

- 5-Aminopentanoate + 2-Oxoglutarate <-> L-Glutamate + 5-Oxopentanoate in the cytosol. 5-aminopentanoate:2-oxoglutarate aminotransferase (EC 2.6.1.48), no gene assigned.
- H2O + NAD+ + 5-Oxopentanoate <-> Glutarate + 2 H+ + NADH in the cytosol. Glutarate-semialdehyde:NAD+ oxidoreductase (EC 1.2.1.20), encoded by WP_179387092.1 or WP_179387122.1.
- (S)-3-Hydroxybutanoyl-CoA <-> Crotonoyl-CoA + H2O in the cytosol. 3-hydroxyacyl-CoA dehydratase (3-hydroxybutanoyl-CoA) (EC 4.2.1.150, 4.2.1.17, 4.2.1.55), no gene assigned.
- (S)-3-Hydroxybutanoyl-CoA + NAD+ -> Acetoacetyl-CoA + H+ + NADH in the cytosol. 3-hydroxyacyl-CoA dehydrogenase (acetoacetyl-CoA) (EC 1.1.1.35), no gene assigned.
- Acetoacetyl-CoA + CoA -> 2 Acetyl-CoA in the cytosol. 3-ketoacyl-CoA thiolase (EC 2.3.1.9), no gene assigned.
- H+ + L-Lysine -> 1,5-Diaminopentane + CO2 in the cytosol. Lysine decarboxylase (EC 4.1.1.18), encoded by WP_005327506.1 or WP_080970354.1.

Subsystem: Lysine degradation